Succinyl-CoA ligase [ADP-forming] subunit beta, mitochondrial (LSC2, YGR244C, UniProt P53312); also called Succinyl-CoA synthetase beta chain, SCS-beta

Organism: Saccharomyces cerevisiae S288C
EC: 6.2.1.5
Location: Mitochondrion
General function: Involved in catalytic activity
Specific function: ATP + succinate + CoA = ADP + phosphate + succinyl-CoA

Reactions
Succinyl-CoA + phosphate + Guanosine diphosphate <=> Succinic acid + Coenzyme A + GTP
Adenosine triphosphate + itaconic acid + Coenzyme A => ADP + phosphate + itaconyl-CoA

Pathways
Citric Acid Cycle 1434561204 (PW000970); TCA Cycle (PW002377); Citrate cycle (TCA cycle) (ec00020); Propanoate metabolism (ec00640)

Metabolites
Coenzyme A; Adenosine triphosphate; Guanosine diphosphate; Succinic acid; Succinyl-CoA; GTP; itaconic acid; itaconyl-CoA; phosphate; ADP

Gene Ontology
Function: catalytic activity; binding; nucleoside binding; purine nucleoside binding; adenyl nucleotide binding; adenyl ribonucleotide binding; ATP binding
Process: metabolic process

References
PMID 9090057, PMID 9169869, PMID 9874242, PMID 17330950, PMID 18407956